SynGO synapse annotation of Cacna2d1
Organism: Mus musculus
Type: Gene Ontology causal activity model
Rationale: Figure 6: "live-cell labeling of MSNs cotransfected with HA-tagged CACNA2D subunits and soluble eGFP revealed that all CACNA2D isoforms are expressed on the surface of presynaptic axonal varicosities and thus can in theory contribute to synaptic functions in GABAergic neurons" Figure 8: presynaptic overexpression of CACNA2D1 (α2δ-1 Calcium Channel) was enriched at synaptic puncta Davies A, et al. 2010 (PMID:20080692, Fig. 4G) showed CACNA2D subunits are most likely linked to the plasma membrane via GPI anchor, hence we selected "anchored component of ... membrane". Experimental description: M&M: "Animal procedures for WT BALB/c and 2 mutant mice were performed" "Genotyping for the Cacna2d1 gene was done as published previously (Fuller-Bicer et al., 2009) with some modifications by use of standard PCR conditions (annealing at 52°C for 30 s). Primers were as follows: WT-F1: 5'-GAGCTTTCTTTCTTCTGATTCCAC-3', mutant-F2: 5'-CTGCACGAGACTAGTGAGACG-3', R: 5'-ACATTCTCAAGACTGTAGGCAGAG-3'. Expected band sizes were 346 bp for WT (α2δ-1+/+) and 635 bp for knock-out (α2δ-1-/-) animals, respectively, and heterozygous mice showed both bands."

Annotated activities:
1. activity of Cacna2d1 [PMID 30683685]
   occurs in: presynaptic active zone membrane (part of GABA-ergic synapse (part of striatum)) [PMID 30683685]

Gene products: Cacna2d1